# Rb1 (RB transcriptional corepressor 1)

Organism: Rattus norvegicus
Source: PhosphoSitePlus regulatory sites

Modified sites with a known effect (4):
- S772 phosphorylation: STRPPTLsPIPHIPR | domain Rb_C | function: molecular association, regulation | protein binding: HDAC1 (induced) | PMID 19081374
- S780 phosphorylation: PIPHIPRsPYKFSSS | domain Rb_C | function: molecular association, regulation | protein binding: HDAC1 (induced) | PMID 19081374
- S787 phosphorylation: SPYKFSSsPLRIPGG | domain Rb_C | function: molecular association, regulation | process: transcription, inhibited | protein binding: HDAC1 (induced) | PMID 19081374
- T818 phosphorylation: LPTPTKMtPRSRILV | domain Rb_C | process: cell cycle regulation | PMID 20484410

Protein type: Nuclear receptor co-regulator; Oncoprotein; Transcription, coactivator/corepressor; Tumor suppressor
UniProt: P33568
